tcap (ZFIN:ZDB-GENE-070501-5)
Organism: Danio rerio
Type: Gene Ontology causal activity model

Annotated activities:
- tcap acts causally upstream of or within muscle cell development [mutant phenotype: PMID 19679566]
- tcap acts causally upstream of or within T-tubule organization [mutant phenotype: PMID 19679566]
- tcap acts causally upstream of or within heart contraction [mutant phenotype: PMID 19800866]
Other statements:
- tcap (located in Z disc) [direct assay: PMID 19679566]